An enzyme

## Reaction
  O-acetyl-L-serine + zeatin = lupinate + acetate

## Reactions in KEGG
  O-Acetyl-L-serine + Zeatin <=> Lupinate + Acetate (R03133)

## Substrates
  O-acetyl-L-serine; zeatin

## Products
  lupinate; acetate

## Pathways
  Zeatin biosynthesis (map00908)
  Biosynthesis of secondary metabolites (map01110)

The enzyme described above: zeatin 9-aminocarboxyethyltransferase
EC 2.5.1.50
Class: Transferases > Transferring alkyl or aryl groups, other than methyl groups > Transferring alkyl or aryl groups, other than methyl groups (only sub-subclass identified to date)
Systematic name: O-acetyl-L-serine:zeatin 2-amino-2-carboxyethyltransferase
Also called: beta-(9-cytokinin)-alanine synthase; beta-(9-cytokinin)alanine synthase; O-acetyl-L-serine acetate-lyase (adding N6-substituted adenine); lupinate synthetase; lupinic acid synthase; lupinic acid synthetase; 3-O-acetyl-L-serine:zeatin 2-amino-2-carboxyethyltransferase

## Comment
  The enzyme acts not only on zeatin but also on other N6-substituted adenines. The reaction destroys their cytokinin activity and forms the corresponding 3-(adenin-9-yl)-L-alanine.

## History
  EC 2.5.1.50 created 1984 as EC 4.2.99.13, transferred 2002 to EC 2.5.1.50

## References
  Entsch B et al. An enzyme from lupin seeds forming alanine derivatives of cytokinins. Phytochemistry 22:375-381 (1983)
  Mok DWS and Mok MC. Cytokinin metabolism and action. Ann Rev Plant Physiol Plant Mol Biol 52:89-118 (2001)
